Organism: Mus musculus
Source: miRTarBase
Content: experimentally tested microRNA to target interactions; genes are those of the organism named

Weak evidence from HITS-CLIP, PMID 21258322 (4):
Gpr146, Txndc9, Uba1y, Zfp385c

Weak evidence from HITS-CLIP, PMID 23142080 (9):
5730507C01Rik Cdk13 Fam227a Gpr35 Hs3st3b1 Mctp2 Nrxn1 Nrxn3 Rnf6

Weak evidence from HITS-CLIP, PMID 23597149 (17):
- Ackr4 (atypical chemokine receptor 4)
- Barhl2 (BarH like homeobox 2)
- Creg2 (cellular repressor of E1A-stimulated genes 2)
- Gria3 (glutamate receptor, ionotropic, AMPA3 (alpha 3))
- Ly6g6c (lymphocyte antigen 6 family member G6C)
- Man2a2 (mannosidase 2, alpha 2)
- Mapkbp1 (mitogen-activated protein kinase binding protein 1)
- Mlec (malectin)
- Nab1 (Ngfi-A binding protein 1)
- Pgm5 (phosphoglucomutase 5)
- Slc25a21 (solute carrier family 25 (mitochondrial oxodicarboxylate carrier), member 21)
- Ssr1 (signal sequence receptor, alpha)
- Tmem151b (transmembrane protein 151B)
- Tmem47 (transmembrane protein 47)
- Uncx (UNC homeobox)
- Zfp92 (zinc finger protein 92)
- Zscan29 (zinc finger SCAN domains 29)

Weak evidence from HITS-CLIP, PMID 25083871 (13):
Atxn1, Frk, Gcnt4, Gla, Gm4841, Haus2, Mill1, Npr3, Nus1, Ppp4r2, Prkab2, Slc24a2, Zfp68

microRNA: mmu-miR-592-5p
